Regulator: MALT1 (MALT1 paracaspase)
Species: Homo sapiens
Database: CollecTRI2
Regulator class: candidate transcription cofactor
Content: signed links from curated resources and from text mining of abstracts (ExTRI2); counts in brackets are statements of an increase or a decrease

Activated targets (49):
- BCL10 (BCL10 immune signaling adaptor): ExTRI2 (2 up, 0 down); PMID 16341151, 23035874, 18264101, 19714753, 16775419, 11830492
- CTLA4 (cytotoxic T-lymphocyte associated protein 4): ExTRI2; PMID 31632405
- NFKBID (NFKB inhibitor delta): ExTRI2 (2 up, 0 down); PMID 37623434
- MYC (MYC proto-oncogene, bHLH transcription factor): ExTRI2 (3 up, 0 down); PMID 27864294, 34668583, 37767562
- GLS (glutaminase): ExTRI2 (5 up, 0 down); PMID 30619766, 31556968, 32831293
- CD86 (CD86 molecule): ExTRI2; PMID 36692707
- TRAF1 (TNF receptor associated factor 1): ExTRI2; PMID 19234489
- CXCL5 (C-X-C motif chemokine ligand 5): ExTRI2; PMID 33802402
- IL6 (interleukin 6): ExTRI2 (7 up, 0 down); PMID 33802402, 36692707, 36009554, 27025651, 29018444, 32450431
- MMP9 (matrix metallopeptidase 9): ExTRI2 (4 up, 0 down); PMID 29018444, 31420608, 31934017
- IL17C (interleukin 17C): ExTRI2; PMID 26767426
- IL18 (interleukin 18): ExTRI2; PMID 27105502
- F3 (coagulation factor III, tissue factor): ExTRI2; PMID 35895897
- VEGFA (vascular endothelial growth factor A): ExTRI2 (2 up, 0 down); PMID 19112107
- LIMA1 (LIM domain and actin binding 1): ExTRI2; PMID 25569716
- IL2 (interleukin 2): ExTRI2 (5 up, 0 down); PMID 25105596, 30025160, 30564895, 23335970, 18264101
- CARD10 (caspase recruitment domain family member 10): ExTRI2; PMID 33824280
- CASP8 (caspase 8): ExTRI2 (2 up, 0 down); PMID 18691973
- CSF2 (colony stimulating factor 2): ExTRI2 (2 up, 0 down); PMID 23114599, 25105596
- AIF1 (allograft inflammatory factor 1): ExTRI2; PMID 36692707
- CXCL8 (C-X-C motif chemokine ligand 8): ExTRI2 (3 up, 0 down); PMID 26767426, 31420608, 30386326
- BCL2 (BCL2 apoptosis regulator): ExTRI2; PMID 18367485
- KDR (kinase insert domain receptor): ExTRI2; PMID 19112107
- STAT3 (signal transducer and activator of transcription 3): ExTRI2; PMID 25982276
- IFNG (interferon gamma): ExTRI2 (2 up, 0 down); PMID 25500259, 32870913, 27105502
- TNF (tumor necrosis factor): ExTRI2 (5 up, 0 down); PMID 26767426, 36692707, 29018444, 16647297, 27105502
- BIRC3 (baculoviral IAP repeat containing 3): ExTRI2 (3 up, 1 down); PMID 15982633, 16572204, 15071907
- PLAU (plasminogen activator, urokinase): ExTRI2; PMID 17724468
- IL1B (interleukin 1 beta): ExTRI2 (7 up, 3 down); PMID 36692707, 22267217, 29901822, 31420608, 21283787, 31449558, 27105502
- TNFRSF11B (TNF receptor superfamily member 11b): ExTRI2; PMID 31313375
- DEFB4A (defensin beta 4A): ExTRI2; PMID 26767426
- NOS2 (nitric oxide synthase 2): ExTRI2; PMID 36692707
- VCAM1 (vascular cell adhesion molecule 1): ExTRI2 (2 up, 0 down); PMID 35895897, 29913212
- BCL2A1 (BCL2 related protein A1): ExTRI2; PMID 37562004
- MMP2 (matrix metallopeptidase 2): ExTRI2; PMID 31934017
- CFLAR (CASP8 and FADD like apoptosis regulator): ExTRI2; PMID 19234489
- ICAM1 (intercellular adhesion molecule 1): ExTRI2 (4 up, 0 down); PMID 7634343
- CLEC4E (C-type lectin domain family 4 member E): ExTRI2 (2 up, 0 down); PMID 25202022
- CD274 (CD274 molecule): ExTRI2 (3 up, 0 down); PMID 30619766
- NFKBIZ (NFKB inhibitor zeta): ExTRI2 (2 up, 0 down); PMID 37623434
- REL (REL proto-oncogene, NF-kB subunit): ExTRI2 (4 up, 0 down); PMID 17660823, 21283787
- GRIN2B (glutamate ionotropic receptor NMDA type subunit 2B): ExTRI2; PMID 37559405
- CCL20 (C-C motif chemokine ligand 20): ExTRI2; PMID 30386326
- RELA (RELA proto-oncogene, NF-kB subunit): ExTRI2 (2 up, 0 down); PMID 17660823
- CCND1 (cyclin D1): ExTRI2; PMID 23799590
- IL1A (interleukin 1 alpha): ExTRI2; PMID 25197060
- RBCK1 (RANBP2-type and C3HC4-type zinc finger containing 1): ExTRI2; PMID 26525107, 27006117, 32450431, 26573773
- IL23A (interleukin 23 subunit alpha): ExTRI2; PMID 21283787
- CXCR3 (C-X-C motif chemokine receptor 3): ExTRI2; PMID 18616679

Repressed targets (14):
- RELB (RELB proto-oncogene, NF-kB subunit): ExTRI2; PMID 29414650, 25105596
- RC3H1 (ring finger and CCCH-type domains 1): ExTRI2; PMID 37988467, 25282160, 30108596
- TGFB1 (transforming growth factor beta 1): ExTRI2; PMID 23778523
- MAPK8 (mitogen-activated protein kinase 8): ExTRI2 (1 up, 1 down); PMID 21448133
- ARG1 (arginase 1): ExTRI2; PMID 36692707
- NFATC2 (nuclear factor of activated T cells 2): ExTRI2; PMID 30538965
- CD68 (CD68 molecule): ExTRI2; PMID 21266165
- IL10 (interleukin 10): ExTRI2 (1 up, 1 down); PMID 9127635, 36692707
- ZC3H12A (zinc finger CCCH-type containing 12A): ExTRI2 (0 up, 7 down); PMID 29913212, 29263935, 37623434, 25282160, 28194024, 30108596
- TNS3 (tensin 3): ExTRI2; PMID 38109544
- N4BP1 (NEDD4 binding protein 1): ExTRI2; PMID 31133753
- TNFAIP3 (TNF alpha induced protein 3): ExTRI2 (0 up, 2 down); PMID 36603698
- PROM1 (prominin 1): ExTRI2; PMID 21266165
- IL17A (interleukin 17A): ExTRI2 (1 up, 2 down); PMID 30564895, 23114599, 25500259

Targets with no sign in the literature, given a positive sign by the database's default rules (21):
- APOB (apolipoprotein B): ExTRI2; PMID 25500259
- MIR2909 (microRNA 2909): ExTRI2; PMID 25500259
- IFNB1 (interferon beta 1): ExTRI2; PMID 25500259
- RBP4 (retinol binding protein 4): ExTRI2; PMID 37988467
- ILDR2 (immunoglobulin like domain containing receptor 2): ExTRI2; PMID 36147669
- ZC3H12B (zinc finger CCCH-type containing 12B): ExTRI2; PMID 36147669
- APOBEC3G (apolipoprotein B mRNA editing enzyme catalytic subunit 3G): ExTRI2; PMID 25500259
- ZEB1 (zinc finger E-box binding homeobox 1): ExTRI2; PMID 34753803
- MTOR (mechanistic target of rapamycin kinase): ExTRI2; PMID 24917592
- CCL5 (C-C motif chemokine ligand 5): ExTRI2; PMID 25500259
- CYLD (CYLD lysine 63 deubiquitinase): ExTRI2; PMID 33827774, 38097554, 36922488, 32574386, 22309193
- ZC3H12D (zinc finger CCCH-type containing 12D): ExTRI2; PMID 36147669
- SNAI1 (snail family transcriptional repressor 1): ExTRI2; PMID 34753803
- GRK2 (G protein-coupled receptor kinase 2): ExTRI2; PMID 31961340
- CASP10 (caspase 10): ExTRI2; PMID 36147669
- SLC6A8 (solute carrier family 6 member 8): ExTRI2; PMID 37089447
- MAPK1 (mitogen-activated protein kinase 1): ExTRI2; PMID 26701346
- IGKV1-27 (immunoglobulin kappa variable 1-27): ExTRI2; PMID 18223652, 20804738
- DIABLO (diablo IAP-binding mitochondrial protein): ExTRI2; PMID 15711920
- CASP3 (caspase 3): ExTRI2; PMID 15071907
- TAB3 (TGF-beta activated kinase 1 (MAP3K7) binding protein 3): ExTRI2; PMID 36147669
